# CKLF-like MARVEL transmembrane domain-containing protein 8
KEGG ortholog K28046
Symbol: CMTM8

[Functional classification]
KEGG Orthology (KO) > Brite Hierarchies > Protein families: genetic information processing > Membrane trafficking
Membrane trafficking > Others > MARVEL domain-containing proteins

[Genes in model organisms]
Homo sapiens (human): CMTM8
Mus musculus (house mouse): Cmtm8
Rattus norvegicus (rat): Cmtm8
Danio rerio (zebrafish): cmtm8b

[Cross-references]
TC: 1.A.64.5.4

[References]
Li D et al. An alternative splice form of CMTM8 induces apoptosis. Int J Biochem Cell Biol 39:2107-19 (2007) PMID:17681841
